Fatty acid biosynthesis: Long chain omega-3 synthesis in an organism that the file does not name
Subsystem of OptFlux repository model iLB1027, a genome-scale metabolic model of an organism that the file does not name. It holds 32 reactions and 15 genes.
The model file names no subsystems; reactions are grouped by the subsystem or pathway that their identifiers have in BiGG, VMH, KEGG or MetaCyc, so a group may be only a fragment of its pathway.

reaction | equation | compartment | EC | gene rule | PMID
Delta 6 elongase (eicosatetraenoic acid forming) | 3 H+ + (6Z,9Z,12Z,15Z)-octadecatetraenoyl-CoA + 2 NADPH + Malonyl-CoA → 2 NADP+ + CO2 + (8Z,11Z,14Z,17Z)-eicosatetraenoyl-CoA + H2O + CoA | cytoplasm | - | G_306647 or G_304051 | -
2-lysophosphatidylcholine O-acyl transferase (16:1(9Z)/20:4(8Z,11Z,14Z,17Z)) | (8Z,11Z,14Z,17Z)-eicosatetraenoyl-CoA + 1-16:1(9Z)-2-lysophosphatidylcholine → Phosphatidylcholine(16:1(9Z)/20:4(8Z,11Z,14Z,17Z)) + CoA | cytoplasm | - | G_306112 | -
Delta 5 desaturase (16:1(9Z)/20:5(5z,8Z,11Z,14Z,17Z))(PC sn-2) | 2 NADH + Phosphatidylcholine(16:1(9Z)/20:4(8Z,11Z,14Z,17Z)) + Oxygen + 2 Ferricytochrome b5 → 2 NAD+ + 2 Ferrocytochrome b5 + Phosphatidylcholine(16:1(9Z)/20:5(5Z,8Z,11Z,14Z,17Z)) + 2 H2O | cytoplasm | - | G_304710 | -
Delta 5 desaturase (20:5(5Z,8Z,11Z,14Z,17Z)/20:4(5z,8Z,11Z,14Z))(PC sn-2) | Phosphatidylcholine(20:5(5Z,8Z,11Z,14Z,17Z)/20:3(8Z,11Z,14Z)) + 2 H+ + Oxygen + 2 Ferrocytochrome b5 → Phosphatidylcholine(20:5(5Z,8Z,11Z,14Z,17Z)/20:4(5Z,8Z,11Z,14Z)) + 2 H2O + 2 Ferricytochrome b5 | cytoplasm | - | G_304710 or G_306355 | -
Delta 4 desaturase (20:5(5Z,8Z,11Z,14Z,17Z)/22:6(4Z,7Z,10Z,13Z,16Z,19Z))(PC sn-2) | 2 NADH + Oxygen + Phosphatidylcholine(20:5(5Z,8Z,11Z,14Z,17Z)/22:5(7Z,10Z,13Z,16Z,19Z)) + 2 Ferricytochrome b5 → 2 NAD+ + Phosphatidylcholine(20:5(5Z,8Z,11Z,14Z,17Z)/22:6(4Z,7Z,10Z,13Z,16Z,19Z)) + 2 Ferrocytochrome b5 + 2 H2O | cytoplasm | - | G_308832 | -
Delta 5 desaturase (16:1(9Z)/20:4(5z,8Z,11Z,14Z))(PC sn-2) | 2 H+ + Oxygen + 2 Ferrocytochrome b5 + Phosphatidylcholine(16:1(9Z)/20:3(8Z,11Z,14Z)) → Phosphatidylcholine(16:1(9Z)/20:4(5Z,8Z,11Z,14Z)) + 2 H2O + 2 Ferricytochrome b5 | cytoplasm | - | G_304710 or G_306355 | -
Delta 5 desaturase (20:5(5Z,8Z,11Z,14Z,17Z)/20:5(5z,8Z,11Z,14Z,17Z))(PC sn-2) | 2 NADH + Phosphatidylcholine(20:5(5Z,8Z,11Z,14Z,17Z)/20:4(8Z,11Z,14Z,17Z)) + Oxygen + 2 Ferricytochrome b5 → Phosphatidylcholine(20:5(5Z,8Z,11Z,14Z,17Z)/20:5(5Z,8Z,11Z,14Z,17Z)) + 2 NAD+ + 2 Ferrocytochrome b5 + 2 H2O | cytoplasm | - | G_304710 | -
Omega-3 desaturase (20:5(5Z,8Z,11Z,14Z,17Z)/18:4(6Z,9Z,12Z,15Z))(PC sn-2) | 2 NADH + Phosphatidylcholine(20:5(5Z,8Z,11Z,14Z,17Z)/18:3(6Z,9Z,12Z)) + Oxygen + 2 Ferricytochrome b5 → Phosphatidylcholine(20:5(5Z,8Z,11Z,14Z,17Z)/18:4(6Z,9Z,12Z,15Z)) + 2 NAD+ + 2 Ferrocytochrome b5 + 2 H2O | cytoplasm | - | G_301403 | -
Phospholipase A2 (20:5(5Z,8Z,11Z,14Z,17Z)/18:4(6Z,9Z,12Z,15Z)) (phosphatidylcholine) | Phosphatidylcholine(20:5(5Z,8Z,11Z,14Z,17Z)/18:4(6Z,9Z,12Z,15Z)) + H2O → H+ + 1-20:5(5Z,8Z,11Z,14Z,17Z)-2-lysophosphatidylcholine + (6Z,9Z,12Z,15Z)-octadecatetraenoate | cytoplasm | - | ((G_301837 or G_300088) or G_311105) or G_302917 | -
2-lysophosphatidylcholine O-acyl transferase (20:5(5Z,8Z,11Z,14Z,17Z)/20:4(8Z,11Z,14Z,17Z)) | 1-20:5(5Z,8Z,11Z,14Z,17Z)-2-lysophosphatidylcholine + (8Z,11Z,14Z,17Z)-eicosatetraenoyl-CoA → Phosphatidylcholine(20:5(5Z,8Z,11Z,14Z,17Z)/20:4(8Z,11Z,14Z,17Z)) + CoA | cytoplasm | - | G_306112 | -
2-lysophosphatidylcholine O-acyl transferase (20:5(5Z,8Z,11Z,14Z,17Z)/20:3(8Z,11Z,14Z)) | (8Z,11Z,14Z)-eicosatrienoyl-CoA + 1-20:5(5Z,8Z,11Z,14Z,17Z)-2-lysophosphatidylcholine → Phosphatidylcholine(20:5(5Z,8Z,11Z,14Z,17Z)/20:3(8Z,11Z,14Z)) + CoA | cytoplasm | - | G_306112 | -
Omega-3 desaturase (20:5(5Z,8Z,11Z,14Z,17Z)/20:4(8Z,11Z,14Z,17Z))(PC sn-2) | Phosphatidylcholine(20:5(5Z,8Z,11Z,14Z,17Z)/20:3(8Z,11Z,14Z)) + 2 NADH + Oxygen + 2 Ferricytochrome b5 → 2 NAD+ + Phosphatidylcholine(20:5(5Z,8Z,11Z,14Z,17Z)/20:4(8Z,11Z,14Z,17Z)) + 2 Ferrocytochrome b5 + 2 H2O | cytoplasm | - | G_301403 | -
2-lysophosphatidylcholine O-acyl transferase (20:5(5Z,8Z,11Z,14Z,17Z)/22:5(7Z,10Z,13Z,16Z,19Z)) | (7Z,10Z,13Z,16Z,19Z)-docosapentaenoyl-CoA + 1-20:5(5Z,8Z,11Z,14Z,17Z)-2-lysophosphatidylcholine → Phosphatidylcholine(20:5(5Z,8Z,11Z,14Z,17Z)/22:5(7Z,10Z,13Z,16Z,19Z)) + CoA | cytoplasm | - | G_306112 | -
Omega-3 desaturase (16:1(9Z)/20:5(5Z,8Z,11Z,14Z,17Z))(PC sn-2) | 2 NADH + Phosphatidylcholine(16:1(9Z)/20:4(5Z,8Z,11Z,14Z)) + Oxygen + 2 Ferricytochrome b5 → 2 NAD+ + 2 Ferrocytochrome b5 + Phosphatidylcholine(16:1(9Z)/20:5(5Z,8Z,11Z,14Z,17Z)) + 2 H2O | cytoplasm | - | G_301403 | -
omega-6 desaturase (16:1(9Z)/18:2(9Z,12Z)) (PC sn-2) | 2 NADH + Oxygen + Phosphatidylcholine(16:1(9Z)/18:1(9Z)) + 2 Ferricytochrome b5 → 2 NAD+ + 2 Ferrocytochrome b5 + Phosphatidylcholine(16:1(9Z)/18:2(9Z,12Z)) + 2 H2O | cytoplasm | - | G_309614 | -
Omega-3 desaturase (16:1(9Z)/18:3(9Z,12Z,15Z))(PC sn-2) | 2 NADH + Oxygen + Phosphatidylcholine(16:1(9Z)/18:2(9Z,12Z)) + 2 Ferricytochrome b5 → 2 NAD+ + 2 Ferrocytochrome b5 + 2 H2O + Phosphatidylcholine(16:1(9Z)/18:3(9Z,12Z,15Z)) | cytoplasm | - | G_301403 | -
Delta-6 desaturase (16:1(9Z)/18:4(6Z,9Z,12Z,15Z))(PC sn-2) | 2 NADH + Oxygen + Phosphatidylcholine(16:1(9Z)/18:3(9Z,12Z,15Z)) + 2 Ferricytochrome b5 → 2 NAD+ + Phosphatidylcholine(16:1(9Z)/18:4(6Z,9Z,12Z,15Z)) + 2 Ferrocytochrome b5 + 2 H2O | cytoplasm | - | G_304705 | -
Phospholipase A2 (16:1(9Z)/18:4(6Z,9Z,12Z,15Z)) (phosphatidylcholine) | Phosphatidylcholine(16:1(9Z)/18:4(6Z,9Z,12Z,15Z)) + H2O → H+ + (6Z,9Z,12Z,15Z)-octadecatetraenoate + 1-16:1(9Z)-2-lysophosphatidylcholine | cytoplasm | - | ((G_301837 or G_300088) or G_311105) or G_302917 | -
2-lysophosphatidylcholine O-acyl transferase (16:1(9Z)/22:5(7Z,10Z,13Z,16Z,19Z)) | (7Z,10Z,13Z,16Z,19Z)-docosapentaenoyl-CoA + 1-16:1(9Z)-2-lysophosphatidylcholine → CoA + Phosphatidylcholine(16:1(9Z)/22:5(7Z,10Z,13Z,16Z,19Z)) | cytoplasm | - | G_306112 | -
Delta 4 desaturase (16:1(9Z)/22:6(4Z,7Z,10Z,13Z,16Z,19Z))(PC sn-2) | 2 NADH + Oxygen + Phosphatidylcholine(16:1(9Z)/22:5(7Z,10Z,13Z,16Z,19Z)) + 2 Ferricytochrome b5 → 2 NAD+ + 2 Ferrocytochrome b5 + 2 H2O + Phosphatidylcholine(16:1(9Z)/22:6(4Z,7Z,10Z,13Z,16Z,19Z)) | cytoplasm | - | G_308832 | -
2-lysophosphatidylcholine O-acyl transferase (16:1(9Z)/20:3(8Z,11Z,14Z)) | (8Z,11Z,14Z)-eicosatrienoyl-CoA + 1-16:1(9Z)-2-lysophosphatidylcholine → CoA + Phosphatidylcholine(16:1(9Z)/20:3(8Z,11Z,14Z)) | cytoplasm | - | G_306112 | -
Omega-3 desaturase (16:1(9Z)/20:4(8Z,11Z,14Z,17Z))(PC sn-2) | 2 NADH + Oxygen + Phosphatidylcholine(16:1(9Z)/20:3(8Z,11Z,14Z)) + 2 Ferricytochrome b5 → 2 NAD+ + Phosphatidylcholine(16:1(9Z)/20:4(8Z,11Z,14Z,17Z)) + 2 Ferrocytochrome b5 + 2 H2O | cytoplasm | - | G_301403 | -
Delta-6 desaturase (16:1(9Z)/18:3(6Z,9Z,12Z))(PC sn-2) | 2 NADH + Oxygen + Phosphatidylcholine(16:1(9Z)/18:2(9Z,12Z)) + 2 Ferricytochrome b5 → 2 NAD+ + 2 Ferrocytochrome b5 + 2 H2O + Phosphatidylcholine(16:1(9Z)/18:3(6Z,9Z,12Z)) | cytoplasm | - | G_304705 | -
Phospholipase A2 (16:1(9Z)/18:3(6Z,9Z,12Z)) (phosphatidylcholine) | H2O + Phosphatidylcholine(16:1(9Z)/18:3(6Z,9Z,12Z)) → H+ + (6Z,9Z,12Z)-octadecatrienoic acid + 1-16:1(9Z)-2-lysophosphatidylcholine | cytoplasm | - | (G_301837 or G_300088) or G_311105 | -
Omega-3 desaturase (16:1(9Z)/18:4(6Z,9Z,12Z,15Z))(PC sn-2) | 2 NADH + Oxygen + Phosphatidylcholine(16:1(9Z)/18:3(6Z,9Z,12Z)) + 2 Ferricytochrome b5 → 2 NAD+ + Phosphatidylcholine(16:1(9Z)/18:4(6Z,9Z,12Z,15Z)) + 2 Ferrocytochrome b5 + 2 H2O | cytoplasm | - | G_301403 | -
omega-6 desaturase (20:5(5Z,8Z,11Z,14Z,17Z)/18:2(9Z,12Z)) (PC sn-2) | 2 NADH + Oxygen + Phosphatidylcholine(20:5(5Z,8Z,11Z,14Z,17Z)/18:1(9Z)) + 2 Ferricytochrome b5 → 2 NAD+ + Phosphatidylcholine(20:5(5Z,8Z,11Z,14Z,17Z)/18:2(9Z,12Z)) + 2 Ferrocytochrome b5 + 2 H2O | cytoplasm | - | G_309614 | -
Delta-6 desaturase (20:5(5Z,8Z,11Z,14Z,17Z)/18:3(6Z,9Z,12Z))(PC sn-2) | 2 NADH + Phosphatidylcholine(20:5(5Z,8Z,11Z,14Z,17Z)/18:2(9Z,12Z)) + Oxygen + 2 Ferricytochrome b5 → 2 NAD+ + Phosphatidylcholine(20:5(5Z,8Z,11Z,14Z,17Z)/18:3(6Z,9Z,12Z)) + 2 Ferrocytochrome b5 + 2 H2O | cytoplasm | - | G_304705 | -
Phospholipase A2 (20:5(5Z,8Z,11Z,14Z,17Z)/18:3(6Z,9Z,12Z)) (phosphatidylcholine) | Phosphatidylcholine(20:5(5Z,8Z,11Z,14Z,17Z)/18:3(6Z,9Z,12Z)) + H2O → H+ + 1-20:5(5Z,8Z,11Z,14Z,17Z)-2-lysophosphatidylcholine + (6Z,9Z,12Z)-octadecatrienoic acid | cytoplasm | - | (G_301837 or G_300088) or G_311105 | -
Omega-3 desaturase (20:5(5Z,8Z,11Z,14Z,17Z)/18:3(9Z,12Z,15Z))(PC sn-2) | 2 NADH + Phosphatidylcholine(20:5(5Z,8Z,11Z,14Z,17Z)/18:2(9Z,12Z)) + Oxygen + 2 Ferricytochrome b5 → 2 NAD+ + Phosphatidylcholine(20:5(5Z,8Z,11Z,14Z,17Z)/18:3(9Z,12Z,15Z)) + 2 Ferrocytochrome b5 + 2 H2O | cytoplasm | - | G_301403 | -
Delta-6 desaturase (20:5(5Z,8Z,11Z,14Z,17Z)/18:4(6Z,9Z,12Z,15Z))(PC sn-2) | 2 NADH + Phosphatidylcholine(20:5(5Z,8Z,11Z,14Z,17Z)/18:3(9Z,12Z,15Z)) + Oxygen + 2 Ferricytochrome b5 → Phosphatidylcholine(20:5(5Z,8Z,11Z,14Z,17Z)/18:4(6Z,9Z,12Z,15Z)) + 2 NAD+ + 2 Ferrocytochrome b5 + 2 H2O | cytoplasm | - | G_304705 | -
Omega-3 desaturase (20:5(5Z,8Z,11Z,14Z,17Z)/20:5(5Z,8Z,11Z,14Z,17Z))(PC sn-2) | Phosphatidylcholine(20:5(5Z,8Z,11Z,14Z,17Z)/20:4(5Z,8Z,11Z,14Z)) + 2 NADH + Oxygen + 2 Ferricytochrome b5 → Phosphatidylcholine(20:5(5Z,8Z,11Z,14Z,17Z)/20:5(5Z,8Z,11Z,14Z,17Z)) + 2 NAD+ + 2 Ferrocytochrome b5 + 2 H2O | cytoplasm | - | G_301403 | -
Delta 5 elongase (docosapentanoic acid forming) | 3 H+ + 2 NADPH + (5Z,8Z,11Z,14Z,17Z)-eicosapentaenoyl-CoA + Malonyl-CoA → 2 NADP+ + CO2 + (7Z,10Z,13Z,16Z,19Z)-docosapentaenoyl-CoA + H2O + CoA | cytoplasm | - | G_301640 or G_304859 | -

Genes: G_304710, G_306355, G_308832, G_306647, G_304051, G_301837, G_300088, G_311105, G_302917, G_306112, G_301403, G_309614, G_301640, G_304859, G_304705